PACAP Protects Adult Neural Stem Cells from the Neurotoxic Effect of Ketamine Associated with Decreased Apoptosis, ER Stress and mTOR Pathway Activation
PACAP Protects Adult Neural Stem Cells from the Neurotoxic Effect of Ketamine Associated with Decreased Apoptosis, ER Stress and mTOR Pathway Activation. Shiva Mansouri, et al. PLoS One. 2017;12(1):e0170496. PMC5268395, F6

. A schematic diagram showing a proposed signaling pathway for PACAP mediated suppression of ketamine induced neurotoxicity of NSCs in vitro.

Automatic matches of the figure's words to Homo sapiens gene names (unchecked): MTOR, ZFPM1, DUSP2
